phytochelatins biosynthesis (MetaCyc pathway; reactions matched in BKMS-react)

- glutathione gamma-glutamylcysteinyltransferase (EC 2.3.2.15) [Arabidopsis thaliana PCS1, PCS2]: phytochelatin + glutathione = phytochelatin + glycine
   note: natural substrates
   ids: MetaCyc 2.3.2.15-RXN
Gene names in square brackets are Swiss-Prot proteins with that EC number.